Organism: Homo sapiens
Source: miRTarBase
Content: experimentally tested microRNA to target interactions; genes are those of the organism named

Weak evidence from HITS-CLIP, PMID 19536157 (13):
BUB3, CCBE1, G2E3, GTF2F2, LAMTOR1, MYOCD, NEGR1, PKIA, RHOA, TADA3, TMLHE, U2SURP, ZNF460

Weak evidence from HITS-CLIP, PMID 21572407 (1):
- PGM3 (phosphoglucomutase 3)

Weak evidence from HITS-CLIP, PMID 23313552 (21):
- SCIMP (SLP adaptor and CSK interacting membrane protein)
- MAP3K1 (mitogen-activated protein kinase kinase kinase 1)
- TMPPE (transmembrane protein with metallophosphoesterase domain)
- TRIM45 (tripartite motif containing 45)
- SOAT1 (sterol O-acyltransferase 1)
- NHLRC2 (NHL repeat containing 2)
- ZNF845 (zinc finger protein 845)
- HHIP (hedgehog interacting protein)
- NUDT7 (nudix hydrolase 7)
- DGS2 (DiGeorge syndrome/velocardiofacial syndrome complex 2)
- LDLR (low density lipoprotein receptor)
- SEMA4D (semaphorin 4D)
- TJP1 (tight junction protein 1)
- RSRC1 (arginine and serine rich coiled-coil 1)
- XRN2 (5'-3' exoribonuclease 2)
- KCNJ15 (potassium inwardly rectifying channel subfamily J member 15)
- ELAPOR1 (endosome-lysosome associated apoptosis and autophagy regulator 1)
- MRO (maestro)
- NEO1 (neogenin 1)
- ZFHX3 (zinc finger homeobox 3)
- HYCC2 (hyccin PI4KA lipid kinase complex subunit 2)

Weak evidence from HITS-CLIP, PMID 23824327 (82):
- AAGAB (alpha and gamma adaptin binding protein)
- ALYREF (Aly/REF export factor)
- AMPD3 (adenosine monophosphate deaminase 3)
- ANGPTL2 (angiopoietin like 2)
- AP3B1 (adaptor related protein complex 3 subunit beta 1)
- ARID4A (AT-rich interaction domain 4A)
- ARLN (allregulin)
- B3GALNT1 (beta-1,3-N-acetylgalactosaminyltransferase 1 (Globoside blood group))
- BRD4 (bromodomain containing 4)
- BTBD3 (BTB domain containing 3)
- CCR5 (C-C motif chemokine receptor 5)
- CD59 (CD59 molecule (CD59 blood group))
- CFAP65 (cilia and flagella associated protein 65)
- CLNK (cytokine dependent hematopoietic cell linker)
- CYRIA (CYFIP related Rac1 interactor A)
- EDIL3 (EGF like and discoidin domains 3)
- ERCC1 (ERCC excision repair 1, endonuclease non-catalytic subunit)
- ESR1 (estrogen receptor 1)
- FMC1-LUC7L2 (FMC1-LUC7L2 readthrough)
- FMNL3 (formin like 3)
- GDPGP1 (GDP-D-glucose phosphorylase 1)
- GIN1 (gypsy retrotransposon integrase 1)
- GINS2 (GINS complex subunit 2)
- GPC5 (glypican 5)
- HIPK3 (homeodomain interacting protein kinase 3)
- HNRNPA1 (heterogeneous nuclear ribonucleoprotein A1)
- INO80C (INO80 complex subunit C)
- KCNK10 (potassium two pore domain channel subfamily K member 10)
- KDM5A (lysine demethylase 5A)
- LCOR (ligand dependent nuclear receptor corepressor)
- LSM14A (LSM14A mRNA processing body assembly factor)
- LUC7L2 (LUC7 like 2, pre-mRNA splicing factor)
- MARCHF2 (membrane associated ring-CH-type finger 2)
- MAX (MYC associated transcriptional regulator X)
- MMS22L (MMS22 like, DNA repair protein)
- NAV2 (neuron navigator 2)
- NOP53 (NOP53 ribosome biogenesis factor)
- NRXN1 (neurexin 1)
- PCMTD2 (protein-L-isoaspartate (D-aspartate) O-methyltransferase domain containing 2)
- PCNX2 (pecanex 2)
- PEDS1 (plasmanylethanolamine desaturase 1)
- PEDS1-UBE2V1 (PEDS1-UBE2V1 readthrough)
- PNRC1 (proline rich nuclear receptor coactivator 1)
- PRR3 (proline rich 3)
- PTEN (phosphatase and tensin homolog)
- PTPN11 (protein tyrosine phosphatase non-receptor type 11)
- QNG1 (Q-nucleotide N-glycosylase 1)
- RAP2B (RAP2B, member of RAS oncogene family)
- RAPH1 (Ras association (RalGDS/AF-6) and pleckstrin homology domains 1)
- RC3H1 (ring finger and CCCH-type domains 1)
- RNF2 (ring finger protein 2)
- RPL3L (ribosomal protein L3 like)
- RRAGC (Ras related GTP binding C)
- SALL1 (spalt like transcription factor 1)
- SERBP1 (SERPINE1 mRNA binding protein 1)
- SFT2D2 (SFT2 domain containing 2)
- SGO2 (shugoshin 2)
- SIX4 (SIX homeobox 4)
- SLC25A51 (solute carrier family 25 member 51)
- SLC2A4 (solute carrier family 2 member 4)
- SLC30A1 (solute carrier family 30 member 1)
- STEAP4 (STEAP4 metalloreductase)
- SYT2 (synaptotagmin 2)
- TASOR (transcription activation suppressor)
- TCEAL4 (transcription elongation factor A like 4)
- TCF24 (transcription factor 24)
- TGIF2 (TGFB induced factor homeobox 2)
- TNFRSF13C (TNF receptor superfamily member 13C)
- TNPO1 (transportin 1)
- TOR1AIP2 (torsin 1A interacting protein 2)
- TRIB2 (tribbles pseudokinase 2)
- TRMT9B (tRNA methyltransferase 9B (putative))
- TRPC3 (transient receptor potential cation channel subfamily C member 3)
- TXNL1 (thioredoxin like 1)
- UBE2V1 (ubiquitin conjugating enzyme E2 V1)
- UFM1 (ubiquitin fold modifier 1)
- UNC93A (unc-93 homolog A)
- USF3 (upstream transcription factor family member 3)
- VDR (vitamin D receptor)
- ZCCHC9 (zinc finger CCHC-type containing 9)
- ZNF518B (zinc finger protein 518B)
- ZNF652 (zinc finger protein 652)

Weak evidence from HITS-CLIP, PMID 24906430 (2):
ATP9A, NKTR

Weak evidence from HITS-CLIP, PMID 27418678 (5):
- CCNI2 (cyclin I family member 2)
- DENND10 (DENN domain containing 10)
- KIF1B (kinesin family member 1B)
- KLHDC10 (kelch domain containing 10)
- LANCL3 (LanC like family member 3)

Weak evidence from PAR-CLIP, HITS-CLIP, PMID 21572407 (1):
NPM3

Weak evidence from PAR-CLIP, PMID 20371350 (30):
- CELF1 (CUGBP Elav-like family member 1)
- SKI (SKI proto-oncogene)
- RMND5A (required for meiotic nuclear division 5 homolog A)
- HOXA9 (homeobox A9)
- MPZL1 (myelin protein zero like 1)
- TMEM64 (transmembrane protein 64)
- CELF2 (CUGBP Elav-like family member 2)
- THYN1 (thymocyte nuclear protein 1)
- DEPDC1B (DEP domain containing 1B)
- KHSRP (KH-type splicing regulatory protein)
- CBX3 (chromobox 3)
- TRA2B (transformer 2 beta homolog)
- EIF2S2 (eukaryotic translation initiation factor 2 subunit beta)
- ARID1A (AT-rich interaction domain 1A)
- CMTM6 (CKLF like MARVEL transmembrane domain containing 6)
- RBPJ (recombination signal binding protein for immunoglobulin kappa J region)
- GAL3ST3 (galactose-3-O-sulfotransferase 3)
- GSKIP (GSK3B interacting protein)
- PSAT1 (phosphoserine aminotransferase 1)
- GRPEL2 (GrpE like 2, mitochondrial)
- ZNF678 (zinc finger protein 678)
- NRBF2 (nuclear receptor binding factor 2)
- PHF19 (PHD finger protein 19)
- RFX1 (regulatory factor X1)
- MTMR3 (myotubularin related protein 3)
- ACOT9 (acyl-CoA thioesterase 9)
- MYBL1 (MYB proto-oncogene like 1)
- ATF7IP (activating transcription factor 7 interacting protein)
- VPS50 (VPS50 subunit of EARP/GARPII complex)
- GRB2 (growth factor receptor bound protein 2)

Weak evidence from PAR-CLIP, PMID 21572407 (30):
- DAZAP1 (DAZ associated protein 1)
- CNIH1 (cornichon family member 1)
- SPPL3 (signal peptide peptidase like 3)
- LLGL2 (LLGL scribble cell polarity complex component 2)
- DCUN1D3 (defective in cullin neddylation 1 domain containing 3)
- SYNCRIP (synaptotagmin binding cytoplasmic RNA interacting protein)
- MFAP3 (microfibril associated protein 3)
- RECK (reversion inducing cysteine rich protein with kazal motifs)
- CDC27 (cell division cycle 27)
- ALG1 (ALG1 chitobiosyldiphosphodolichol beta-mannosyltransferase)
- ARK2N (arkadia (RNF111) N-terminal like PKA signaling regulator 2N)
- YY2 (YY2 transcription factor)
- SLC29A1 (solute carrier family 29 member 1 (Augustine blood group))
- TSPAN3 (tetraspanin 3)
- VEZF1 (vascular endothelial zinc finger 1)
- ARF1 (ARF GTPase 1)
- YAF2 (YY1 associated factor 2)
- CDK5R1 (cyclin dependent kinase 5 regulatory subunit 1)
- ITGA2 (integrin subunit alpha 2)
- SPC25 (SPC25 component of NDC80 kinetochore complex)
- HDGFL2 (HDGF like 2)
- LEPROT (leptin receptor overlapping transcript)
- SNCB (synuclein beta)
- RAB5IF (RAB5 interacting factor)
- ZNF829 (zinc finger protein 829)
- STRN3 (striatin 3)
- TVP23C (trans-golgi network vesicle protein 23 homolog C)
- MTF2 (metal response element binding transcription factor 2)
- SLC25A43 (solute carrier family 25 member 43)
- ZNF681 (zinc finger protein 681)

Weak evidence from PAR-CLIP, PMID 22012620 (22):
- ARL10 (ARF like GTPase 10)
- ATRNL1 (attractin like 1)
- CABLES1 (Cdk5 and Abl enzyme substrate 1)
- CLASP1 (cytoplasmic linker associated protein 1)
- COL4A3 (collagen type IV alpha 3 chain)
- FAM169A (family with sequence similarity 169 member A)
- FBLN2 (fibulin 2)
- MGARP (mitochondria localized glutamic acid rich protein)
- MKRN3 (makorin ring finger protein 3)
- PDE5A (phosphodiesterase 5A)
- PPIA (peptidylprolyl isomerase A)
- RAB33B (RAB33B, member RAS oncogene family)
- RNF20 (ring finger protein 20)
- SEL1L (SEL1L adaptor subunit of SYVN1 ubiquitin ligase)
- SMU1 (SMU1 DNA replication regulator and spliceosomal factor)
- SYNM (synemin)
- TBC1D22B (TBC1 domain family member 22B)
- TMEM18 (transmembrane protein 18)
- TOMM20 (translocase of outer mitochondrial membrane 20)
- VKORC1L1 (vitamin K epoxide reductase complex subunit 1L1)
- WDR13 (WD repeat domain 13)
- ZNF100 (zinc finger protein 100)

Weak evidence from PAR-CLIP, PMID 22100165 (18):
- ABHD2 (abhydrolase domain containing 2, acylglycerol lipase)
- ACSL3 (acyl-CoA synthetase long chain family member 3)
- ADAMTS5 (ADAM metallopeptidase with thrombospondin type 1 motif 5)
- CD1D (CD1d molecule)
- EXD2 (exonuclease 3'-5' domain containing 2)
- FRMD5 (FERM domain containing 5)
- GABRB3 (gamma-aminobutyric acid type A receptor subunit beta3)
- HMX3 (H6 family homeobox 3)
- HSBP1 (heat shock factor binding protein 1)
- IMP3 (IMP U3 small nucleolar ribonucleoprotein 3)
- P2RY10 (P2Y receptor family member 10)
- PALM2AKAP2 (PALM2 and AKAP2 fusion)
- PTPRG (protein tyrosine phosphatase receptor type G)
- RABIF (RAB interacting factor)
- TEX55 (testis expressed 55)
- TMCC3 (transmembrane and coiled-coil domain family 3)
- TMEM158 (transmembrane protein 158)
- TNFSF15 (TNF superfamily member 15)

Weak evidence from PAR-CLIP, PMID 22291592 (1):
- SF1 (splicing factor 1)

Weak evidence from PAR-CLIP, PMID 23446348 (19):
- AMER1 (APC membrane recruitment protein 1)
- BCAT1 (branched chain amino acid transaminase 1)
- FBXL13 (F-box and leucine rich repeat protein 13)
- HMGN2 (high mobility group nucleosomal binding domain 2)
- ID4 (inhibitor of DNA binding 4)
- LRRC55 (leucine rich repeat containing 55)
- MBNL3 (muscleblind like splicing regulator 3)
- MC2R (melanocortin 2 receptor)
- MRGBP (MRG domain binding protein)
- MYBPC1 (myosin binding protein C1)
- MYO6 (myosin VI)
- NHLRC3 (NHL repeat containing 3)
- PPP3R1 (protein phosphatase 3 regulatory subunit B, alpha)
- PSMA2 (proteasome 20S subunit alpha 2)
- PURA (purine rich element binding protein A)
- SSU72 (SSU72 homolog, RNA polymerase II CTD phosphatase)
- UBE2D1 (ubiquitin conjugating enzyme E2 D1)
- XRCC3 (X-ray repair cross complementing 3)
- YES1 (YES proto-oncogene 1, Src family tyrosine kinase)

Weak evidence from PAR-CLIP, PMID 23592263 (30):
- NEK7 (NIMA related kinase 7)
- AR (androgen receptor)
- POLR2D (RNA polymerase II subunit D)
- POGK (pogo transposable element derived with KRAB domain)
- GRK2 (G protein-coupled receptor kinase 2)
- SKIL (SKI like proto-oncogene)
- ANKEF1 (ankyrin repeat and EF-hand domain containing 1)
- CDKN1B (cyclin dependent kinase inhibitor 1B)
- PDE4D (phosphodiesterase 4D)
- SDC4 (syndecan 4)
- M6PR (mannose-6-phosphate receptor, cation dependent)
- NUDT19 (nudix hydrolase 19)
- ABCE1 (ATP binding cassette subfamily E member 1)
- IGF1R (insulin like growth factor 1 receptor)
- NR2F2 (nuclear receptor subfamily 2 group F member 2)
- SOX4 (SRY-box transcription factor 4)
- RHOB (ras homolog family member B)
- TSC22D2 (TSC22 domain family member 2)
- SUZ12 (SUZ12 polycomb repressive complex 2 subunit)
- UGCG (UDP-glucose ceramide glucosyltransferase)
- ACTB (actin beta)
- NKAPD1 (NKAP domain containing 1)
- PDIA6 (protein disulfide isomerase family A member 6)
- AKAP11 (A-kinase anchoring protein 11)
- TM9SF3 (transmembrane 9 superfamily member 3)
- KANSL1 (KAT8 regulatory NSL complex subunit 1)
- YWHAZ (tyrosine 3-monooxygenase/tryptophan 5-monooxygenase activation protein zeta)
- INHBA (inhibin subunit beta A)
- ZNF101 (zinc finger protein 101)
- BMAL1 (basic helix-loop-helix ARNT like 1)

Weak evidence from PAR-CLIP, PMID 24398324 (3):
CELSR3 HSPA1B CDC37L1

Weak evidence from PAR-CLIP, PMID 26701625 (5):
PHF12 AGAP1 LRRC58 HYCC1 GATM

Weak evidence from PAR-CLIP, PMID 27292025 (9):
PTPRB, HCFC1, CAPZA1, SUGT1, MDM4, PF4, GEMIN6, CAMLG, SRP19

microRNA: hsa-miR-548z
